# STEAP
Organism: Homo sapiens
Source: UniProt family, family

Members (5):
STEAP1, STEAP1B, STEAP2, STEAP3, STEAP4